Reaction: Phosphatidylethanolamine (homo sapiens, C16:0, C18:2) (MNXM147590) [side 1] = Phosphatidylethanolamine (homo sapiens, C16:0, C18:2) (MNXM147590) [side 2]
Mass and charge balanced. Transport between compartments.
Compounds:
- Phosphatidylethanolamine (homo sapiens, C16:0, C18:2) (MNXM147590; biggM:pe_hs_16_0_18_2)

The same reaction in each source database:
- BiGG: Phosphatidylethanolamine (homo sapiens, C16:0, C18:2) [model boundary] = Phosphatidylethanolamine (homo sapiens, C16:0, C18:2) [cytosol]

Names: Sink pe hs 16 0 18 2(c)

Source identifiers: BiGG SK_pe_hs_16_0_18_2_c
MetaNetX MNXR143383
